Dihydroxyacetone Phosphate
Jaculus orientalis, Comparative Toxicogenomics Database, MeSH D004099

Interactions in context:
- GPD1 protein results in increased reduction of Dihydroxyacetone Phosphate (PMID 11952153)
